The Immunophilin-like Prolyl:peptidyl Isomerase Regulator (I-PPI) Family (TC 8.A.11)

Transporter Classification Database family. Class 8: Accessory Factors Involved in Transport; subclass 8.A: Auxiliary transport proteins.

The immunophilin-like protein TWISTED DWARF1 (TWD1/FKBP42) has been shown to physically interact with the multidrug resistance/P-glycoprotein (PGP) ATP-binding cassette transporters PGP1 and PGP19 (MDR1). Overlapping phenotypes of pgp1/pgp19 and twd1 mutant plants suggested a positive regulatory role of TWD1 in PGP-mediated export of the plant hormone auxin, which controls plant development. Bouchard et al. (2006) provided evidence at the cellular and plant levels that TWD1 controls PGP-mediated auxin transport. twd1 and pgp1/pgp19 cells showed greatly reduced export of the native auxin indole-3-acetic acid (IAA). Constitutive overexpression of PGP1 and PGP19, but not TWD1, enhanced auxin export. Coexpression of TWD1 and PGP1 in yeast and mammalian cells verified the specificity of the regulatory effect. Homologues such as the 12 kDa FKBP1 also interact with NADH dehydrogenases (TC3.D.1.8.1) and Ryanodine Receptors (RyRs). In the latter, there are 4 subunits of FKBP1 associated with the 4 large RyR subunits (Meissner 2017).

The generalized reaction catalyzed by I-PPI family members is:

Peptidylproline (omega=180) = peptidylproline (omega=0).